RHEA:10396: L-amino-acid dehydrogenase

Enzyme classification: EC 1.4.1.5, L-amino-acid dehydrogenase
Equation: an L-alpha-amino acid + NAD(+) + H2O = a 2-oxocarboxylate + NH4(+) + NADH + H(+)
Left side:
- an L-alpha-amino acid [L-α-amino acid zwitterion]: CHEBI:59869; formula C2H4NO2R, charge 0; SMILES *[C@H]([NH3+])C(=O)[O-]
- NAD(+) [NAD(1−)]: CHEBI:57540; formula C21H26N7O14P2, charge -1; SMILES NC(=O)c1ccc[n+]([C@@H]2O[C@H](COP(=O)([O-])OP(=O)([O-])OC[C@H]3O[C@@H](n4cnc5c(N)ncnc54)[C@H](O)[C@@H]3O)[C@@H](O)[C@H]2O)c1
- H2O [water]: CHEBI:15377; formula H2O, charge 0; SMILES O
Right side:
- a 2-oxocarboxylate [2-oxo monocarboxylic acid anion]: CHEBI:35179; formula C2O3R, charge -1; SMILES [1*]C(=O)C(=O)[O-]
- NH4(+) [ammonium]: CHEBI:28938; formula H4N, charge 1; SMILES [NH4+]
- NADH [NADH(2−)]: CHEBI:57945; formula C21H27N7O14P2, charge -2; SMILES NC(=O)C1=CN([C@@H]2O[C@H](COP(=O)([O-])OP(=O)([O-])OC[C@H]3O[C@@H](n4cnc5c(N)ncnc54)[C@H](O)[C@@H]3O)[C@@H](O)[C@H]2O)C=CC1
- H(+) [hydron]: CHEBI:15378; formula H, charge 1; SMILES [H+]
Reaction SMILES (left to right): *[C@H]([NH3+])C(=O)[O-].NC(=O)C1=CC=C[N+]([C@@H]2O[C@H](COP(=O)([O-])OP(=O)([O-])OC[C@H]3O[C@@H](N4C=NC5=C4N=CN=C5N)[C@H](O)[C@@H]3O)[C@@H](O)[C@H]2O)=C1.[H]O[H]>>[1*]C(=O)C(=O)[O-].[H][N+]([H])([H])[H].NC(=O)C1=CN([C@@H]2O[C@H](COP(=O)([O-])OP(=O)([O-])OC[C@H]3O[C@@H](N4C=NC5=C4N=CN=C5N)[C@H](O)[C@@H]3O)[C@@H](O)[C@H]2O)C=CC1.[H+]
Status: approved, chemically balanced.
Gene Ontology function: GO:0050018 amino-acid dehydrogenase [NAD(P)+] activity
Cross-references: MetaCyc L-AMINO-ACID-DEHYDROGENASE-RXN; KEGG R01258
Specific form of: a secondary alkyl amine + NAD(+) + H2O = a ketone + NH4(+) + NADH + H(+) (RHEA:74175)
General form of 13 reaction(s):
- L-aspartate + NAD(+) + H2O = oxaloacetate + NH4(+) + NADH + H(+) (RHEA:11788)
- L-leucine + NAD(+) + H2O = 4-methyl-2-oxopentanoate + NH4(+) + NADH + H(+) (RHEA:12220)
- L-tryptophan + NAD(+) + H2O = indole-3-pyruvate + NH4(+) + NADH + H(+) (RHEA:13473)
- L-glutamate + NAD(+) + H2O = 2-oxoglutarate + NH4(+) + NADH + H(+) (RHEA:15133)
- L-alanine + NAD(+) + H2O = pyruvate + NH4(+) + NADH + H(+) (RHEA:18405)
- L-serine + NAD(+) + H2O = 3-hydroxypyruvate + NH4(+) + NADH + H(+) (RHEA:20884)
- L-phenylalanine + NAD(+) + H2O = 3-phenylpyruvate + NH4(+) + NADH + H(+) (RHEA:21408)
- L-valine + NAD(+) + H2O = 3-methyl-2-oxobutanoate + NH4(+) + NADH + H(+) (RHEA:30763)
- L-isoleucine + NAD(+) + H2O = (S)-3-methyl-2-oxopentanoate + NH4(+) + NADH + H(+) (RHEA:32959)
- L-2-aminopentanoate + NAD(+) + H2O = 2-oxopentanoate + NH4(+) + NADH + H(+) (RHEA:37035)
- (2S)-2-aminobutanoate + NAD(+) + H2O = 2-oxobutanoate + NH4(+) + NADH + H(+) (RHEA:37259)
- L-arginine + NAD(+) + H2O = 5-guanidino-2-oxopentanoate + NH4(+) + NADH + H(+) (RHEA:47632)
- S-(2-aminoethyl)-L-cysteine + NAD(+) + H2O = S-(acetaldehyde)-L-cysteine + NH4(+) + NADH + H(+) (RHEA:65196)

Literature: PMID:14910739
